KCTD11 (Homo sapiens): relations recorded in Comparative Toxicogenomics Database
Gene-to-gene relations here were derived automatically, often by joining two papers through a shared chemical. They need not mean that one gene acts on the other.

KCTD11 has its expression controlled by NOG [PMID 27188386]; TGFB1 [PMID 30165855].
KCTD11 is affected by 17beta-estradiol [PMID 30165855]; 2,3,7,8-tetrachlorodibenzodioxine [PMID 30096437]; Lactic Acid [PMID 30851411]; N(alpha)-methyl-L-tryptophan [PMID 31054353]; Silver [PMID 26014281]; acrylamide [PMID 32763439]; aflatoxin B1 [PMID 21641981, 22100608]; all-trans-retinoic acid [PMID 23724009]; aristolochic acid A [PMID 33212167]; avobenzone [PMID 31016361]; benzo[a]pyrene [PMID 27901495]; bis(2-ethylhexyl) phthalate [PMID 31163220]; cisplatin [PMID 27392435]; dioxygen [PMID 20042640]; dorsomorphin [PMID 27188386]; ethyl methanesulfonate [PMID 23649840]; methyl methanesulfonate [PMID 23649840]; niclosamide [PMID 36318118]; paracetamol [PMID 22230336]; sodium dodecyl sulfate [PMID 31734321]; trichostatin A [PMID 24935251]; urethane [PMID 28818685]; valproic acid [PMID 23179753, 25979313, 26272509, 27188386].